MNXR138627: Monoacylglycerol acyltransferase

Reaction: Rtotalcoa c + 2-Acylglycerol = CoA + Diacylglycerol (homo sapiens)
Not balanced or not checked.
Compounds:
- Rtotalcoa c (MNXM4801; biggM:Rtotalcoa), C22H31N7O17P3S*, charge -4, SMILES [*]C(=O)SCCNC(=O)CCNC(=O)[C@H](O)C(C)(C)COP(=O)([O-])OP(=O)([O-])OC[C@H]1O[C@@H](N2C=NC3=C2N=CN=C3N)[C@H](O)[C@@H]1OP(=O)([O-])[O-]
- 2-Acylglycerol (MNXM734331; keggC:C02112), C4H7O4*, charge 0, SMILES [*]C(=O)OC(CO)CO
- CoA (MNXM727276; chebi:57287), C21H32N7O16P3S, charge -4, SMILES CC(C)(COP(=O)([O-])OP(=O)([O-])OC[C@H]1O[C@@H](N2C=NC3=C2N=CN=C3N)[C@H](O)[C@@H]1OP(=O)([O-])[O-])[C@@H](O)C(=O)NCCC(=O)NCCS
- Diacylglycerol (homo sapiens) (MNXM738565; biggM:dag_hs), C47H68O5, charge 0, SMILES CCC=CC/C=C\C/C=C\C/C=C\C/C=C\CC=CCCC(=O)OC[C@H](CO)OC(=O)CC/C=C\C/C=C\C/C=C\C/C=C\C/C=C\C/C=C\CC

The same reaction in each source database:
- BiGG MOGAT (Monoacylglycerol acyltransferase): Coenzyme A + Diacylglycerol (homo sapiens) = Rtotalcoa c + Monoacylglycerol 2 (homo sapiens)
